MNXR120682: reaction in the MetaNetX namespace

Reaction: 2 (3,4-dimethoxyphenyl)methanol radical + H(+) + compound III + H2O2 = compound I + 2 3,4-dimethoxybenzaldehyde + 3 H2O
Mass and charge balanced.
Compounds:
- (3,4-dimethoxyphenyl)methanol radical (MNXM1107917; chebi:88143), C9H11O3, charge 0, SMILES COC1=C(OC)C=C(C[O])C=C1
- H(+) (MNXM1; mnx:PROTON), H, charge 1, SMILES [H+]
- compound III (MNXM731315; metacycM:Compound-III), C3H13FeN5O3S*2, charge 3, SMILES [*]N[C@@H](CS[Fe+3](N)(N)(N)(N)OO)C([*])=O
- H2O2 (MNXM732620; chebi:16240), H2O2, charge 0, SMILES [H]OO[H]
- compound I (MNXM167469; metacycM:Compound-I), C3H12FeN5O2S*2, charge 4, SMILES [*]N[C@@H](CS[Fe+4](N)(N)(N)(N)=O)C([*])=O
- 3,4-dimethoxybenzaldehyde (MNXM2607; chebi:17098), C9H10O3, charge 0, SMILES COC1=C(OC)C=C(C=O)C=C1
- H2O (WATER; mnx:WATER), H2O, charge 0, SMILES [H]O[H]

The same reaction in each source database:
- MetaCyc RXN-17137: 2 veratryl alcohol radical + hydrogen peroxide + compound III + H+ => 2 veratraldehyde + 3 H2O + compound I
